Cytochrome P450, subfamily IIIA (Niphedipine oxidase), polypeptide 4 (gene CYP3A4, UniProt Q29RV2, BMDBP01479)

Organism: Bos taurus
Type: enzyme
General function: Secondary metabolites biosynthesis, transport and catabolism

Associated metabolites:
Iron; Heme